MNXR186926: reaction in the MetaNetX namespace

Reaction: 9R,10R-dihydroxyoctadecanoate + Reduced flavin + O2 = 9,10,18-trihydroxyoctadecanoic acid + Flavin + H2O
Not balanced or not checked.
Compounds:
- 9R,10R-dihydroxyoctadecanoate (MNXM1364096; chebi:142837), C18H35O4, charge -1, SMILES CCCCCCCC[C@@H](O)[C@H](O)CCCCCCCC(=O)[O-]
- Reduced flavin (MNXM728242; seedM:cpd21035), C12H11N4O2*, charge 0, SMILES [*]N1C2=CC(C)=C(C)C=C2NC2C(=O)NC(=O)N=C21
- O2 (MNXM735438; chebi:15379), O2, charge 0, SMILES O=O
- 9,10,18-trihydroxyoctadecanoic acid (MNXM6981; chebi:133325), C18H36O5, charge 0, SMILES O=C(O)CCCCCCCC(O)C(O)CCCCCCCCO
- Flavin (MNXM729101; seedM:cpd11630), C12H9N4O2*, charge 0, SMILES [*]N1C2=CC(C)=C(C)C=C2N=C2C(=O)NC(=O)N=C21
- H2O (WATER; mnx:WATER), H2O, charge 0, SMILES [H]O[H]

The same reaction in each source database:
- ModelSEED rxn46531: O2 + 9,10-Dihydroxystearic acid + Reduced flavin = H2O + H+ + Flavin + 9,10,18-Trihydroxystearate
